Defective CYP1B1 causes Glaucoma

Organism: Homo sapiens
Source: Reactome R-HSA-5579000

Parent pathway: Metabolic disorders of biological oxidation enzymes

Cytochrome P450 1B1 (CYP1B1) can oxidise a variety of structurally unrelated compounds, including steroids, fatty acids, and xenobiotics as well as activating a range of procarcinogens. A specific substrate is the female sex hormone estradiol-17beta (EST17b) which is 4-hydroxylated to 4-hydroxyestradiol-17beta 4OH-EST17b). Defects in CYP1B1 can cause glaucoma disorders such as Glaucoma 3, primary congenital, A (GLC3A; MIM:231300), Glaucoma, primary open angle (POAG; MIM:137760), Glaucoma 1, open angle, A (GLC1A; MIM:137750) and Peters anomaly (PAN; MIM:604229). These disorders cause a progressive optic neuropathy characterised by visual field defects that ultimately lead to irreversible blindness (Li et al. 2011, Sarfarazi et al. 2003, Vincent et al. 2001).
Evidence (PubMed): 21854771, 14740995, 11403040

Steps:

Step 1. Defective CYP1B1 does not 4-hydroxylate EST17b
Cytochrome P450 1B1 (CYP1B1) can oxidise a variety of structurally unrelated compounds, including steroids, fatty acids, and xenobiotics as well as activating a range of procarcinogens. A specific substrate is the female sex hormone estradiol-17beta (EST17b) which is 4-hydroxylated to 4-hydroxyestradiol-17beta 4OH-EST17b) (Badawi et al. 2001). Defects in CYP1B1 can cause glaucoma disorders such as Glaucoma 3, primary congenital, A (GLC3A; MIM:231300), Glaucoma, primary open angle (POAG; MIM:137760), Glaucoma 1, open angle, A (GLC1A; MIM:137750) and Peters anomaly (PAN; MIM:604229). These disorders cause a progressive optic neuropathy characterised by visual field defects that ultimately lead to irreversible blindness. Common mutations causing GLC3A include G61E, E387K, R368H, R390H and R469W (Bejjani et al. 1998, Plasilova et al. 1999, Vincent et al. 2002, Passuto et al. 2010). A loss-of-function mutation causing POAG is P52L (Passuto et al. 2010). A mutation causing GLC1A is V432L (Vincent et al. 2002). Mutations causing PAN are M1T and W57* (Vincent et al. 2001).
Failed reaction: it does not take place, and no products form. Normal inputs: EST17b + NADPH + O2 + H+
Takes place in: cytosol
Defective catalyst: CYP1B1 mutants [endoplasmic reticulum membrane], lacking its normal monooxygenase activity
Where:
  EST17b = 17beta-estradiol
  CYP1B1 mutants = any of CYP1B1 E387K, CYP1B1 G61E, CYP1B1 P52L, CYP1B1 R368H, CYP1B1 R390H, CYP1B1 R469W, CYP1B1 M1T, CYP1B1 W57*, CYP1B1 V432L
Evidence (PubMed): 11555828, 9463332, 11774072, 19643970, 11403040, 10227395

Genes (1): CYP1B1